SGK2 (Homo sapiens): relations recorded in Comparative Toxicogenomics Database
Gene-to-gene relations here were derived automatically, often by joining two papers through a shared chemical. They need not mean that one gene acts on the other.

SGK2 catalyses a step that precedes the step catalysed by GSR [PMID 1901343, 24204015]; LDHB [PMID 23437403, 24204015]; NNT [PMID 23504317, 24204015]; NR1I3 [PMID 24204015, 32428594]; PC [PMID 23504317, 24204015]; SOD1 [PMID 24204015, 29419416].
SGK2 changes the state of ADIPOQ [PMID 24204015, 24802182]; AGER [PMID 19833897, 24204015]; ALB [PMID 16313995, 24204015]; APOB [PMID 19489629, 24204015]; APOE [PMID 24204015, 24802182]; AZGP1 [PMID 24204015, 24802182]; BID [PMID 12388107, 19587355, 24204015]; C1R [PMID 24204015, 24802182]; C1S [PMID 24204015, 24802182]; CALU [PMID 24204015, 24802182]; CASP1 [PMID 24204015, 27783111, 35607288, 35961541]; CASP3 [PMID 17309078, 18004065, 22524206, 23453443, 24204015, 24349266 and 8 more]; CASP9 [PMID 24204015, 30431688]; CCL2 [PMID 16600694, 17665966, 19158351, 22036992, 23329836, 24204015 and 1 more]; CEACAM1 [PMID 19924377, 24204015]; CEBPA [PMID 24204015, 24376792]; CEBPB [PMID 24204015, 24376792]; CEBPD [PMID 24204015, 24376792]; CFL1 [PMID 24204015, 24802182]; CHD2 [PMID 24204015, 29042441]; COL1A1 [PMID 24204015, 24802182]; COL1A2 [PMID 24204015, 24802182]; COL3A1 [PMID 24204015, 24802182]; COL4A2 [PMID 24204015, 24802182]; COL5A1 [PMID 24204015, 24802182].
SGK2 changes the state of COL6A1 [PMID 24204015, 24802182]; COL6A2 [PMID 24204015, 24802182]; CTSL [PMID 24204015, 24802182]; CXCL5 [PMID 24204015, 32613381]; CXCL8 [PMID 17665966, 21682256, 24204015, 35264022]; DAXX [PMID 14505347, 24204015]; EDN1 [PMID 24204015, 24376792]; ENO1 [PMID 24204015, 24802182]; ENO2 [PMID 24204015, 24802182]; EP300 [PMID 24204015, 25192544]; ERBB2 [PMID 18655187, 24204015]; FN1 [PMID 16320596, 21829520, 24204015, 24802182]; GCG [PMID 838844, 24204015]; GH1 [PMID 838844, 24204015]; GHRL [PMID 24204015, 28834253]; GPT [PMID 24204015, 37586544]; GSDMD [PMID 24204015, 35607288]; GSN [PMID 24204015, 24802182]; HBB [PMID 24204015, 25679220, 28911973]; HIBCH [PMID 24204015, 24802182]; HIF1A [PMID 24204015, 25192544]; HMGB1 [PMID 19833897, 24204015]; HNF4A [PMID 17992261, 24204015]; HP [PMID 24204015, 24802182]; HSP90AA1 [PMID 18655187, 24204015].
SGK2 changes the state of HSP90B1 [PMID 24204015, 24802182]; HSPB1 [PMID 24204015, 24802182]; ICAM1 [PMID 15304054, 24204015]; IL18 [PMID 24204015, 34212273, 35607288]; IL1B [PMID 19861503, 24204015, 26341651, 30031708, 30802477, 31838053 and 4 more]; IL6 [PMID 14766238, 15304054, 15528032, 17665966, 21682256, 22036992 and 9 more]; INS [PMID 838844, 9032110, 10430617, 10967106, 15153144, 15531508 and 23 more]; IRS1 [PMID 10430617, 24204015]; JUN [PMID 19833897, 24204015, 28478229]; KCNMA1 [PMID 21413024, 24204015]; KCNMB1 [PMID 21413024, 24204015]; MAFA [PMID 24204015]; MAP3K5 [PMID 14505347, 24204015]; MMP1 [PMID 24204015]; MMP2 [PMID 24204015, 26179980]; MMP9 [PMID 24204015, 28478229]; MTOR [PMID 24204015]; NAMPT [PMID 23536823, 24204015]; NCOR1 [PMID 24204015, 33930463]; NR2F1 [PMID 17992261, 24204015]; PAIP2 [PMID 12820898, 24204015]; PARP1 [PMID 17309078, 24204015, 28478229]; PEBP1 [PMID 24204015, 24802182]; PIK3R1 [PMID 10430617, 24204015]; PKM [PMID 23086999, 24204015].
SGK2 changes the state of PPARGC1A [PMID 24204015, 35445903]; PSMB5 [PMID 24204015, 24802182]; PTGDS [PMID 24204015, 24802182]; PTK2 [PMID 17065336, 17309078, 18973755, 19767878, 19892008, 20224876 and 9 more]; RELA [PMID 19833897, 24204015, 28478229, 33930463]; S100A12 [PMID 19833897, 24204015]; S100A8 [PMID 19833897, 24204015]; S100A9 [PMID 24204015, 24802182]; SELE [PMID 15304054, 24204015]; SERPINE1 [PMID 16320596, 24204015]; SERPINF1 [PMID 24204015, 24802182]; SHBG [PMID 17992261, 24204015]; SIRT1 [PMID 24204015, 24451382]; SLC2A5 [PMID 12820898, 24204015]; SOD1 [PMID 12626432, 24204015]; SOD2 [PMID 17309078, 24204015, 24802182]; SRI [PMID 24204015, 33930463]; TAGLN [PMID 24204015, 24802182]; TAS1R1 [PMID 24204015, 33992720]; TAS1R2 [PMID 24204015, 33992720]; TAS1R3 [PMID 24204015, 33992720]; TCF19 [PMID 24204015, 29042441]; TGFB1 [PMID 17199790, 24204015]; TIMP1 [PMID 24204015, 24802182]; TNF [PMID 11726202, 24204015, 26341651, 30031708, 30802477, 31838053 and 4 more].
SGK2 changes the state of TNFRSF11B [PMID 19924377, 24204015]; TXN [PMID 24204015, 24802182]; UCHL3 [PMID 24204015, 24802182]; VCAM1 [PMID 15304054, 24204015]; VEGFA [PMID 12147617, 24204015]; VIM [PMID 24204015, 24802182]; XBP1 [PMID 24204015, 31022492]; XRCC5 [PMID 22926048, 24204015]; XRCC6 [PMID 22926048, 24204015]; YY1 [PMID 24204015, 35445903].
SGK2 controls expression of G6PC1 [PMID 24204015]; PCK1 [PMID 24204015].
SGK2 has its expression controlled by NOG [PMID 27188386]; NR1I2 [PMID 21127053, 24204015].
SGK2 is affected by Arsenic [PMID 25304211]; CGP 52608 [PMID 28238834]; Licochalcone B [PMID 33647349]; aflatoxin B1 [PMID 20106945, 21641981]; ampicillin [PMID 21632981]; aristolochic acid A [PMID 33212167]; atorvastatin [PMID 24204015]; azoxystrobin [PMID 33512557]; barium(0) [PMID 12590200]; benzo[a]pyrene [PMID 19770486, 20106945, 21632981, 21871943, 22316170, 26238291 and 3 more]; beta-naphthoflavone [PMID 19737606]; bis(2-ethylhexyl) phthalate [PMID 31163220]; cisplatin [PMID 27392435]; clothianidin [PMID 29044138]; copper(II) sulfate [PMID 18579281, 19549813]; cyclosporin A [PMID 20106945, 27989131]; dicrotophos [PMID 28302478]; dioxygen [PMID 26516004]; dorsomorphin [PMID 27188386]; doxorubicin [PMID 37062353]; fenofibrate [PMID 25572481]; fluvastatin [PMID 24204015]; hydrogen peroxide [PMID 23410634]; isotretinoin [PMID 20436886]; menadione [PMID 23410634].
SGK2 is affected by methylmercury chloride [PMID 29581082]; nickel atom [PMID 24768652, 25583101]; ouabain [PMID 12590200]; paracetamol [PMID 21420995, 29067470, 32479839]; paraquat [PMID 35182771]; phenobarbital [PMID 19084549]; picoxystrobin [PMID 33512557]; quinolin-8-ol [PMID 21632981]; rifampicin [PMID 21127053, 24204015]; rotenone [PMID 33512557]; silicon dioxide [PMID 25895662]; simvastatin [PMID 24204015]; sodium arsenite [PMID 29301061, 34032870]; tert-butyl hydroperoxide [PMID 23410634]; troglitazone [PMID 21515302, 25572481, 28973697]; urethane [PMID 28818685]; valproic acid [PMID 24383497, 26272509, 27188386, 29154799].
SGK2 is in a complex with NR1I2; RORA.